Reaction: NADH + H(+) + hexan-2-one = S-(+)-2-Hexanol + NAD(+)
Mass and charge balanced.
Compounds:
- NADH (MNXM10; chebi:57945), C21H27N7O14P2, charge -2, SMILES NC(=O)C1=CN([C@@H]2O[C@H](COP(=O)([O-])OP(=O)([O-])OC[C@H]3O[C@@H](N4C=NC5=C4N=CN=C5N)[C@H](O)[C@@H]3O)[C@@H](O)[C@H]2O)C=CC1
- H(+) (MNXM1; mnx:PROTON), H, charge 1, SMILES [H+]
- hexan-2-one (MNXM35398; chebi:89206), C6H12O, charge 0, SMILES CCCCC(C)=O
- S-(+)-2-Hexanol (MNXM169021; sabiorkM:25797), C6H14O, charge 0, SMILES CCCC[C@H](C)O
- NAD(+) (MNXM8; chebi:57540), C21H26N7O14P2, charge -1, SMILES NC(=O)C1=CC=C[N+]([C@@H]2O[C@H](COP(=O)([O-])OP(=O)([O-])OC[C@H]3O[C@@H](N4C=NC5=C4N=CN=C5N)[C@H](O)[C@@H]3O)[C@@H](O)[C@H]2O)=C1

The same reaction in each source database:
- SABIO-RK: NAD+ + S-(+)-2-Hexanol = NADH + H+ + 2-Hexanone

Names: alcohol dehydrogenase
EC numbers: 1.1.1.1 (alcohol dehydrogenase)
Source identifiers: SABIO-RK 10760
MetaNetX MNXR130016
